Reaction: H2O + Thiamin <-> 4-Amino-5-hydroxymethyl-2-methylpyrimidine + 5-(2-Hydroxyethyl)-4-methylthiazole (SABIO-RK)